Regulon: NifA-1 regulon
Species: Desulfovibrio magneticus RS-1
Database: RegPrecise 3
Biological process: Nitrogen assimilation
Regulator family: Fis
Regulator locus tag: DMR_26690
Regulog: NifA-1 - Desulfovibrionales
Regulator type: Transcription factor
Size: 4 genes in 2 operons
Method: comparative genomics reconstruction; positions are relative to the first gene's start codon

Regulated operons:
- amtB-glnB-glnD. Site: GTTGCAAAAATGTCAA at -158 (score 4.4). Genes: amtB (DMR_34890): Ammonium transporter; glnB (DMR_34880): Nitrogen regulatory protein P-II; glnD (DMR_34870): UTP-GlnB uridylyltransferase, GlnD.
- glnN. Sites: TTGACACAATTGTTTC at -335 (score 3.7); TTTACATTATTGCTAG at -236 (score 4.4). Genes: glnN (DMR_10730): Glutamine synthetase type III, GlnN (EC 6.3.1.2).
